Model of OPG regulation of bone remodelling and TRAIL-induced apoptosis
From bones to blood pressure, developing novel biologic approaches targeting the osteoprotegein pathway for pulmonary vascular disease. Sarah Dawson, et al. Pharmacol Ther. 2017 Jan;169:78-82. PMC5243145, Fig. 1

Model of OPG regulation of bone remodelling and TRAIL-induced apoptosis. OPG binds to RANKL expressed by stromal cells to prevent RANK–RANKL binding on pre-osteoclasts to regulate osteoclastogenesis. OPG can also bind to TRAIL and inhibit TRAIL binding to TRAIL receptors expressed on tumour cells. In doing so, OPG can protect against TRAIL-induced apoptosis.

Automatic matches of the figure's words to Homo sapiens gene names (unchecked): TNFSF11, TNFRSF11A, TNFRSF11B, TNFSF10
